MNXR192161: 5,10-methylenetetrahydromethanopterin:coenzyme-F420 oxidoreductase

Reaction: 5,10-methylenetetrahydromethanopterin (MNXM1103747) + coenzyme gamma-F420-2 (MNXM1364225) + H(+) (MNXM1) = 1,5-dihydrocoenzyme F420 (MNXM1370084) + 5,10-methenyl-5,6,7,8-tetrahydromethanopterin (MNXM740011)
Mass and charge balanced.
Compounds:
- 5,10-methylenetetrahydromethanopterin (MNXM1103747; chebi:57818), C31H42N6O16P, charge -3, SMILES C[C@@H]1NC2=C(C(=O)NC(N)=N2)N2CN(C3=CC=C(C[C@H](O)[C@H](O)[C@H](O)CO[C@H]4O[C@H](COP(=O)([O-])O[C@@H](CCC(=O)[O-])C(=O)[O-])[C@@H](O)[C@H]4O)C=C3)[C@H](C)[C@@H]12
- coenzyme gamma-F420-2 (MNXM1364225; chebi:16848), C29H36N5O18P, charge 0, SMILES C[C@H](OP(=O)(O)OC[C@@H](O)[C@@H](O)[C@@H](O)CN1C2=CC(O)=CC=C2C=C2C(=O)NC(=O)N=C21)C(=O)N[C@@H](CCC(=O)N[C@@H](CCC(=O)O)C(=O)O)C(=O)O
- H(+) (MNXM1; mnx:PROTON), H, charge 1, SMILES [H+]
- 1,5-dihydrocoenzyme F420 (MNXM1370084; chebi:15823), C29H38N5O18P, charge 0, SMILES C[C@H](OP(=O)(O)OC[C@@H](O)[C@@H](O)[C@@H](O)CN1C2=C(C=CC(O)=C2)CC2=C1NC(=O)NC2=O)C(=O)N[C@@H](CCC(=O)N[C@@H](CCC(=O)O)C(=O)O)C(=O)O
- 5,10-methenyl-5,6,7,8-tetrahydromethanopterin (MNXM740011; chebi:58337), C31H41N6O16P, charge -2, SMILES C[C@@H]1NC2=C(C(=O)NC(N)=N2)[N+]2=CN(C3=CC=C(C[C@H](O)[C@H](O)[C@H](O)CO[C@H]4O[C@H](COP(=O)([O-])O[C@@H](CCC(=O)[O-])C(=O)[O-])[C@@H](O)[C@H]4O)C=C3)[C@H](C)[C@@H]12
EC numbers: 1.5.98.1 (methylenetetrahydromethanopterin dehydrogenase)

The same reaction in each source database:
- KEGG R04456 (5,10-methylenetetrahydromethanopterin:coenzyme-F420 oxidoreductase): 5,10-Methylenetetrahydromethanopterin + Coenzyme F420 + H+ <=> 5,10-Methenyltetrahydromethanopterin + Reduced coenzyme F420
